Ortholog: 8-oxo-(d)GTP phosphatase
KEGG ortholog K23258
Symbol: mutT1
EC: 3.6.1.69

Functional classification
* KEGG Orthology (KO) > Brite Hierarchies > Protein families: genetic information processing > DNA repair and recombination proteins
* Enzymes > 3. Hydrolases > 3.6  Acting on acid anhydrides > 3.6.1  In phosphorus-containing anhydrides > 3.6.1.69  8-oxo-(d)GTP phosphatase
* DNA repair and recombination proteins > Prokaryotic type > Other factors with a suspected DNA repair function > Modulation of nucleotide pools

Genes in model organisms
* Mycobacterium tuberculosis H37Rv: mutT1

Cross-references
* COG: COG1051 COG0406
* GO: 0044715

References
* Patil AG et al. Mycobacterium tuberculosis MutT1 (Rv2985) and ADPRase (Rv1700) proteins constitute a two-stage mechanism of 8-oxo-dGTP and 8-oxo-GTP detoxification and adenosine to cytidine mutation avoidance. J Biol Chem 288:11252-62 (2013) doi:10.1074/jbc.M112.442566
